Transport (pathway) (part 1 of 3)

ModelSEED model template for Gram-negative bacteria, version 7. Each reaction is followed by the functional roles that bring it into a model.

Glycine [extracellular] <=> Glycine [cytosol] (rxn05218; gapfilling)
H2O [extracellular] <=> H2O [cytosol] (rxn05319; spontaneous)
  requires: Aquaporin Z
CO2 [extracellular] <=> CO2 [cytosol] (rxn05467; spontaneous)
O2 [extracellular] => O2 [cytosol] (rxn05468; spontaneous)
AMP [extracellular] + H+ [extracellular] <=> AMP [cytosol] + H+ [cytosol] (rxn05497; gapfilling)
CMP [extracellular] + H+ [extracellular] <=> CMP [cytosol] + H+ [cytosol] (rxn05525; gapfilling)
H2O [cytosol] + ATP [cytosol] + PPi [extracellular] => ADP [cytosol] + Phosphate [cytosol] + PPi [cytosol] + H+ [cytosol] (rxn05635; gapfilling)
ADP [cytosol] + Phosphate [cytosol] + 4 H+ [extracellular] <=> H2O [cytosol] + ATP [cytosol] + 3 H+ [cytosol] (rxn08173; conditional)
  requires: (ATP synthase B chain (EC 3.6.3.14) AND ATP synthase F0 sector subunit a (EC 3.6.3.14) AND ATP synthase beta chain (EC 3.6.3.14) AND ATP synthase A chain (EC 3.6.3.14) AND ATP synthase F0 sector subunit c (EC 3.6.3.14) AND ATP synthase delta chain (EC 3.6.3.14) AND ATP synthase alpha chain (EC 3.6.3.14) AND ATP synthase F0 sector subunit b (EC 3.6.3.14) AND ATP synthase protein I AND ATP synthase epsilon chain (EC 3.6.3.14) AND ATP synthase C chain (EC 3.6.3.14) AND ATP synthase gamma chain (EC 3.6.3.14)) OR ATP synthase alpha chain-like protein OR ATP synthase beta chain-like protein
H2O [cytosol] + ATP [cytosol] + GSH [extracellular] => ADP [cytosol] + Phosphate [cytosol] + GSH [cytosol] + H+ [cytosol] (rxn08676; conditional)
  requires: Glutothione ABC transporter ATP-binding protein AND Glutathione ABC transporter, permease protein GsiC AND Glutathione ABC transporter, ATP-binding protein GsiA AND Glutothione ABC transporter permease protein AND Glutathione ABC transporter, permease protein GsiD AND Glutathione ABC transporter substrate-binding protein GsiB AND Glutothione ABC transporter periplasmic binding protein
Succinate [extracellular] + 2 H+ [extracellular] => Succinate [cytosol] + 2 H+ [cytosol] (rxn09269; conditional)
  requires: Aerobic C4-dicarboxylate transporter for fumarate, L-malate, D-malate, succunate, aspartate
NADH [cytosol] + NADP [cytosol] + 2 H+ [extracellular] => NAD [cytosol] + NADPH [cytosol] + 2 H+ [cytosol] (rxn09295; conditional)
  requires: NAD(P) transhydrogenase subunit beta (EC 1.6.1.2) AND NAD(P) transhydrogenase C-domain of subunit alpha (EC 1.6.1.2) AND NAD(P) transhydrogenase alpha subunit (EC 1.6.1.2) AND NAD(P) transhydrogenase N-domain of subunit alpha (EC 1.6.1.2) AND Soluble pyridine nucleotide transhydrogenase (EC 1.6.1.1)
H2O [cytosol] + ATP [cytosol] => ADP [cytosol] + Phosphate [cytosol] + H+ [extracellular] (rxn09694; gapfilling)
S-Adenosyl-L-methionine [extracellular] + H+ [extracellular] <=> S-Adenosyl-L-methionine [cytosol] + H+ [cytosol] (rxn09696; gapfilling)
H2O [cytosol] + ATP [cytosol] + Succinate [extracellular] => ADP [cytosol] + Phosphate [cytosol] + Succinate [cytosol] + H+ [cytosol] (rxn10138; gapfilling)
H2O [cytosol] + ATP [cytosol] + H+ [cytosol] => ADP [cytosol] + Phosphate [cytosol] + 2 H+ [extracellular] (rxn10443; gapfilling)
CoA [extracellular] <=> CoA [cytosol] (rxn10832; gapfilling)
Formate [cytosol] + H+ [extracellular] <=> Formate [extracellular] + H+ [cytosol] (rxn10860; gapfilling)
H2O [cytosol] + ATP [cytosol] + Glycine [extracellular] => ADP [cytosol] + Phosphate [cytosol] + Glycine [cytosol] + H+ [cytosol] (rxn10862; gapfilling)
H+ [extracellular] + Galactose [extracellular] <=> H+ [cytosol] + Galactose [cytosol] (rxn11099; gapfilling)
H+ [extracellular] + galacturonate [extracellular] <=> H+ [cytosol] + D-Galacturonate [cytosol] (rxn11100; gapfilling)
H+ [extracellular] + Isoleucine [extracellular] <=> H+ [cytosol] + L-Isoleucine [cytosol] (rxn11110; gapfilling)
H+ [extracellular] + Leucine [extracellular] <=> H+ [cytosol] + L-Leucine [cytosol] (rxn11119; gapfilling)
NH3 [extracellular] + H+ [extracellular] <=> NH3 [cytosol] + H+ [cytosol] (rxn11158; gapfilling)
H+ [extracellular] + Proline [extracellular] <=> L-Proline [cytosol] (rxn11167; gapfilling)
H+ [extracellular] + Valine [extracellular] <=> H+ [cytosol] + L-Valine [cytosol] (rxn11190; gapfilling)
H+ [extracellular] + Ribose [extracellular] <=> H+ [cytosol] + D-Ribose [cytosol] (rxn11277; gapfilling)
H+ [extracellular] + Asparagine [extracellular] <=> H+ [cytosol] + L-Asparagine [cytosol] (rxn11321; gapfilling)
H+ [extracellular] + Histidine [extracellular] <=> H+ [cytosol] + L-Histidine [cytosol] (rxn11327; gapfilling)
H+ [extracellular] + Phenylalanine [extracellular] <=> L-Phenylalanine [cytosol] + H+ [cytosol] (rxn11337; gapfilling)
PPi [extracellular] + 2 H+ [extracellular] <=> PPi [cytosol] + 2 H+ [cytosol] (rxn11395; gapfilling)
GSH [extracellular] + H+ [extracellular] <=> GSH [cytosol] + H+ [cytosol] (rxn12539; gapfilling)
NADP [cytosol] <=> NADP [extracellular] (rxn13360; gapfilling)
NADP [cytosol] + D-Glucose [extracellular] <=> NADPH [cytosol] + H+ [cytosol] + Gluconolactone [extracellular] (rxn13834; gapfilling)
H2O [cytosol] + ATP [cytosol] + Urea [extracellular] => ADP [cytosol] + Phosphate [cytosol] + H+ [cytosol] + Urea [cytosol] (rxn05157; gapfilling)
  requires: Urea ABC transporter, permease protein UrtB AND Urea ABC transporter, urea binding protein AND Urea ABC transporter, ATPase protein UrtD AND Urea ABC transporter, ATPase protein UrtE AND Urea ABC transporter, substrate binding protein UrtA AND Urea ABC transporter, permease protein UrtC
H2O [cytosol] + ATP [cytosol] + Co2+ [extracellular] => ADP [cytosol] + Phosphate [cytosol] + H+ [cytosol] + Co2+ [cytosol] (rxn05166; gapfilling)
  requires: cobalt ABC transporter ATP-binding protein AND Cobalt ABC transporter, permease component CbtK AND Cobalt ECF transporter, transmembrane component of energizing module CbiQ AND Cobalt ABC transporter, periplasmic substrate-binding component CbtJ AND Cobalt ECF transporter, substrate-binding protein CbiM AND Cobalt ABC transporter, ATP-binding component CbtL AND cobalt ABC transporter, ATPase subunit AND Cobalt ECF transporter, additional substrate-binding protein CbiN AND Cobalt ABC transporter, permease protein CbtK AND Cobalt ECF transporter, ATPase component of energizing module CbiO AND cobalt ABC transporter, inner membrane subunit CbiQ AND Cobalt ABC transporter, ATP-binding protein CbtL AND Cobalt ABC transporter, substrate-binding protein CbtJ
H2O [cytosol] + ATP [cytosol] + L-Threonine [extracellular] => ADP [cytosol] + Phosphate [cytosol] + H+ [cytosol] + L-Threonine [cytosol] (rxn05169; gapfilling)
H2O [cytosol] + ATP [cytosol] + D-Aspartate [extracellular] => ADP [cytosol] + Phosphate [cytosol] + H+ [cytosol] + D-Aspartate [cytosol] (rxn05178; gapfilling)
H2O [cytosol] + ATP [cytosol] + Tungsten [extracellular] => ADP [cytosol] + Phosphate [cytosol] + H+ [cytosol] + Tungsten [cytosol] (rxn05182; gapfilling)
H2O [cytosol] + ATP [cytosol] + D-Allose [extracellular] => ADP [cytosol] + Phosphate [cytosol] + H+ [cytosol] + D-Allose [cytosol] (rxn05185; gapfilling)
  requires: D-allose ABC transporter, permease component AND D-allose ABC transporter, substrate-binding protein AND D-allose ABC transporter, ATP-binding protein AND D-allose ABC transporter, substrate-binding component AND D-allose ABC transporter, ATPase component AND D-allose ABC transporter, permease protein
H2O [cytosol] + ATP [cytosol] + Fe-enterochlin [extracellular] => ADP [cytosol] + Phosphate [cytosol] + H+ [cytosol] + Fe-enterochlin [cytosol] (rxn05190; gapfilling)
H2O [cytosol] + ATP [cytosol] + Alkylphosphonate [extracellular] => ADP [cytosol] + Phosphate [cytosol] + H+ [cytosol] + Alkylphosphonate [cytosol] (rxn05191; gapfilling)
H2O [cytosol] + ATP [cytosol] + 2-(beta-D-Glucosyl)-sn-glycerol [extracellular] => ADP [cytosol] + Phosphate [cytosol] + H+ [cytosol] + 2-(beta-D-Glucosyl)-sn-glycerol [cytosol] (rxn05194; gapfilling)
H2O [cytosol] + ATP [cytosol] + Fe+3 [extracellular] => ADP [cytosol] + Phosphate [cytosol] + H+ [cytosol] + Fe+3 [cytosol] (rxn05195; universal)
  requires: Fe3+ ABC transporter, ATP-binding protein AND iron(III) ABC transporter AND iron(III) ABC transporter, periplasmic iron-binding protein (ceuE) AND Iron(III) ABC transporter, permease protein AND iron(III) ABC transporter, solute-binding protein AND iron(III) ABC transporter, ATP-binding protein AND Fe3+ ABC transporter substrate-binding protein AND Iron (III) ABC transporter, periplasmic-binding protein
H2O [cytosol] + ATP [cytosol] + Glutamine [extracellular] => ADP [cytosol] + Phosphate [cytosol] + H+ [cytosol] + Glutamine [cytosol] (rxn05196; gapfilling)
H+ [extracellular] + Guanine [extracellular] <=> H+ [cytosol] + Guanine [cytosol] (rxn05203; gapfilling)
Phosphate [extracellular] + Na+ [extracellular] <=> Phosphate [cytosol] + Na+ [cytosol] (rxn05210; gapfilling)
Cu2+ [extracellular] <=> Cu2+ [cytosol] (rxn05212; gapfilling)
L-Asparagine [extracellular] <=> L-Asparagine [cytosol] (rxn05220; gapfilling)
L-Tryptophan [extracellular] <=> L-Tryptophan [cytosol] (rxn05222; gapfilling)
H2O [cytosol] + ATP [cytosol] + L-Cysteine [extracellular] => ADP [cytosol] + Phosphate [cytosol] + H+ [cytosol] + L-Cysteine [cytosol] (rxn05237; conditional)
  requires: Cysteine ABC transporter, substrate-binding protein AND Cysteine ABC transporter, ATP-binding protein AND Cysteine ABC transporter, permease protein
Sulfate [extracellular] <=> Sulfate [cytosol] (rxn05238; gapfilling)
L-Leucine [extracellular] + Na+ [extracellular] <=> L-Leucine [cytosol] + Na+ [cytosol] (rxn05240; gapfilling)
L-Isoleucine [extracellular] + Na+ [extracellular] <=> L-Isoleucine [cytosol] + Na+ [cytosol] (rxn05241; gapfilling)
L-Valine [extracellular] + Na+ [extracellular] <=> L-Valine [cytosol] + Na+ [cytosol] (rxn05242; gapfilling)
L-Valine [extracellular] <=> L-Valine [cytosol] (rxn05245; gapfilling)
H+ [extracellular] + Folate [extracellular] <=> H+ [cytosol] + Folate [cytosol] (rxn05255; gapfilling)
H+ [extracellular] + L-Histidine [extracellular] <=> H+ [cytosol] + L-Histidine [cytosol] (rxn05299; conditional)
H+ [extracellular] + PAN [extracellular] <=> H+ [cytosol] + PAN [cytosol] (rxn05308; gapfilling)
Niacin [extracellular] <=> Niacin [cytosol] (rxn05310; gapfilling)
Pyruvate [extracellular] + H+ [extracellular] <=> Pyruvate [cytosol] + H+ [cytosol] (rxn05469; universal)
  requires: Pyruvate:H+ symporter BtsT
H+ [extracellular] + GMP [extracellular] <=> H+ [cytosol] + GMP [cytosol] (rxn05471; gapfilling)
H+ [extracellular] + Saligenin [extracellular] <=> H+ [cytosol] + Saligenin [cytosol] (rxn05472; gapfilling)
H+ [extracellular] + 2-Phosphoglycolate [extracellular] <=> H+ [cytosol] + 2-Phosphoglycolate [cytosol] (rxn05473; gapfilling)
H+ [extracellular] + 2-Phospho-D-glycerate [extracellular] <=> H+ [cytosol] + 2-Phospho-D-glycerate [cytosol] (rxn05474; gapfilling)
H+ [extracellular] + 3-aminobutanoic acid [extracellular] <=> H+ [cytosol] + 3-aminobutanoic acid [cytosol] (rxn05475; gapfilling)
H+ [extracellular] + 3'-AMP [extracellular] <=> H+ [cytosol] + 3'-AMP [cytosol] (rxn05476; gapfilling)
H+ [extracellular] + 3'-CMP [extracellular] <=> H+ [cytosol] + 3'-CMP [cytosol] (rxn05477; gapfilling)
H+ [extracellular] + Gp [extracellular] <=> H+ [cytosol] + Gp [cytosol] (rxn05478; gapfilling)
H+ [extracellular] + 3-Phosphoglycerate [extracellular] <=> H+ [cytosol] + 3-Phosphoglycerate [cytosol] (rxn05479; gapfilling)
H+ [extracellular] + 3'-UMP [extracellular] <=> H+ [cytosol] + 3'-UMP [cytosol] (rxn05480; gapfilling)
H+ [extracellular] + 5-Methylthio-D-ribose [extracellular] <=> H+ [cytosol] + 5-Methylthio-D-ribose [cytosol] (rxn05481; gapfilling)
H+ [extracellular] + 6-Phospho-D-gluconate [extracellular] <=> H+ [cytosol] + 6-Phospho-D-gluconate [cytosol] (rxn05482; gapfilling)
L-Lyxitol [extracellular] <=> L-Lyxitol [cytosol] (rxn05483; gapfilling)
H+ [extracellular] + N-Acetyl-D-mannosamine [extracellular] <=> H+ [cytosol] + N-Acetyl-D-mannosamine [cytosol] (rxn05486; gapfilling)
H+ [extracellular] + Neu5Ac [extracellular] <=> H+ [cytosol] + Neu5Ac [cytosol] (rxn05487; gapfilling)
Acetate [extracellular] + H+ [extracellular] <=> Acetate [cytosol] + H+ [cytosol] (rxn05488; universal)
  requires: Succinate-acetate/proton symporter SatP
H2O [cytosol] + ATP [cytosol] + ACTN [extracellular] => ADP [cytosol] + Phosphate [cytosol] + H+ [cytosol] + ACTN [cytosol] (rxn05489; gapfilling)
H2O [cytosol] + ATP [cytosol] + ACTN [cytosol] => ADP [cytosol] + Phosphate [cytosol] + H+ [cytosol] + ACTN [extracellular] (rxn05490; gapfilling)
H+ [extracellular] + Adenine [extracellular] <=> H+ [cytosol] + Adenine [cytosol] (rxn05491; gapfilling)
  requires: Nucleoside permease nupG OR Nucleoside:H+ symporter:Major facilitator superfamily MFS_1 OR Nucleoside:H+ symporter:Major facilitator superfamily OR nucleoside:H+ symporter OR Adenine permease AdeP OR Adenine permease AdeQ
H+ [extracellular] + beta-Alanine [extracellular] <=> H+ [cytosol] + beta-Alanine [cytosol] (rxn05495; gapfilling)
L-Alanine [extracellular] + H+ [extracellular] <=> L-Alanine [cytosol] + H+ [cytosol] (rxn05496; conditional)
  requires: Putative alanine/glycine transport protein OR Sodium:alanine symporter family protein
Antimonite [cytosol] <=> Antimonite [extracellular] (rxn05498; gapfilling)
D-Arabinose [extracellular] <=> D-Arabinose [cytosol] (rxn05499; gapfilling)
H+ [extracellular] + Phosphoarginine [extracellular] <=> H+ [cytosol] + Phosphoarginine [cytosol] (rxn05502; gapfilling)
Na+ [extracellular] + Bile acid [extracellular] <=> Na+ [cytosol] + Bile acid [cytosol] (rxn05510; gapfilling)
H+ [extracellular] + BDOH [extracellular] <=> H+ [cytosol] + BDOH [cytosol] (rxn05511; gapfilling)
H2O [cytosol] + ATP [cytosol] + Ca2+ [cytosol] => ADP [cytosol] + Phosphate [cytosol] + Ca2+ [extracellular] + H+ [cytosol] (rxn05513; gapfilling)
  requires: Cadmium-transporting ATPase (EC 3.6.3.3) AND Cadmium, zinc and cobalt-transporting P-type ATPase (EC 3.6.3.3) (EC 3.6.3.5)
H+ [extracellular] + Chorismate [extracellular] <=> H+ [cytosol] + Chorismate [cytosol] (rxn05519; gapfilling)
Mn2+ [extracellular] + H+ [extracellular] + Citrate [extracellular] <=> Mn2+ [cytosol] + H+ [cytosol] + Citrate [cytosol] (rxn05520; gapfilling)
H+ [extracellular] + Citrate [extracellular] + Ni2+ [extracellular] <=> H+ [cytosol] + Citrate [cytosol] + Ni2+ [cytosol] (rxn05521; gapfilling)
H+ [extracellular] + Citrate [extracellular] + Co2+ [extracellular] <=> H+ [cytosol] + Citrate [cytosol] + Co2+ [cytosol] (rxn05522; gapfilling)
Zn2+ [extracellular] + H+ [extracellular] + Citrate [extracellular] <=> Zn2+ [cytosol] + H+ [cytosol] + Citrate [cytosol] (rxn05523; gapfilling)
H+ [extracellular] + Cys-Gly [extracellular] <=> H+ [cytosol] + Cys-Gly [cytosol] (rxn05529; gapfilling)
H+ [extracellular] + Dextrin [extracellular] <=> H+ [cytosol] + Dextrin [cytosol] (rxn05531; gapfilling)
Glycerone [extracellular] <=> Glycerone [cytosol] (rxn05532; gapfilling)
H2O [cytosol] + ATP [cytosol] + Djenkolate [extracellular] => ADP [cytosol] + Phosphate [cytosol] + H+ [cytosol] + Djenkolate [cytosol] (rxn05548; gapfilling)
H2O [cytosol] + ATP [cytosol] + Ectoine [extracellular] => ADP [cytosol] + Phosphate [cytosol] + H+ [cytosol] + Ectoine [cytosol] (rxn05550; gapfilling)
  requires: Ectoine/hydroxyectoine ABC transporter solute-binding protein, EhuB AND Ectoine/hydroxyectoine ABC transporter permease protein, EhuD AND Ectoine/hydroxyectoine ABC transporter permease protein, EhuC AND Ectoine/hydroxyectoine ABC transporter ATP-binding protein, EhuA
H+ [extracellular] + Ethanol [cytosol] => H+ [cytosol] + Ethanol [extracellular] (rxn05553; gapfilling)
2 Phosphate [cytosol] + D-fructose-6-phosphate [extracellular] <=> 2 Phosphate [extracellular] + D-fructose-6-phosphate [cytosol] (rxn05554; gapfilling)
H2O [cytosol] + ATP [cytosol] + Ferroxamine [extracellular] => ADP [cytosol] + Phosphate [cytosol] + H+ [cytosol] + Ferroxamine [cytosol] (rxn05558; gapfilling)
2 Phosphate [cytosol] + Glucose-1-phosphate [extracellular] <=> 2 Phosphate [extracellular] + Glucose-1-phosphate [cytosol] (rxn05562; gapfilling)
D-Glucosamine phosphate [extracellular] <=> D-Glucosamine phosphate [cytosol] (rxn05568; gapfilling)
H2O [cytosol] + ATP [cytosol] + gamma-butyrobetaine [extracellular] => ADP [cytosol] + Phosphate [cytosol] + H+ [cytosol] + gamma-butyrobetaine [cytosol] (rxn05570; gapfilling)
Glyoxalate [extracellular] + H+ [extracellular] <=> Glyoxalate [cytosol] + H+ [cytosol] (rxn05577; gapfilling)
Glycogen [extracellular] <=> Glycogen [cytosol] (rxn05580; gapfilling)
Hg2+ [extracellular] <=> Hg2+ [cytosol] (rxn05586; gapfilling)
H+ [extracellular] + Isocitrate [extracellular] <=> H+ [cytosol] + Isocitrate [cytosol] (rxn05590; gapfilling)
H+ [extracellular] + K+ [extracellular] <=> H+ [cytosol] + K+ [cytosol] (rxn05595; gapfilling)
  requires: Kup system potassium uptake protein OR Trk potassium uptake system protein TrkH OR Trk potassium uptake system protein TrkA OR Trk potassium uptake system protein TrkG
H2O [cytosol] + ATP [cytosol] + Lanthionine [extracellular] => ADP [cytosol] + Phosphate [cytosol] + H+ [cytosol] + Lanthionine [cytosol] (rxn05597; gapfilling)
H2O [cytosol] + ATP [cytosol] + Lipoate [extracellular] => ADP [cytosol] + Phosphate [cytosol] + H+ [cytosol] + Lipoate [cytosol] (rxn05601; gapfilling)
H+ [extracellular] + D-Malate [extracellular] <=> H+ [cytosol] + D-Malate [cytosol] (rxn05603; gapfilling)
  requires: Na+/H+-dicarboxylate symporter
H+ [extracellular] + D-Mannose1-phosphate [extracellular] <=> H+ [cytosol] + D-Mannose1-phosphate [cytosol] (rxn05609; gapfilling)
L-Methionine [cytosol] + H+ [extracellular] <=> L-Methionine [extracellular] + H+ [cytosol] (rxn05615; gapfilling)
  requires: L-methionine and branched-chain amino acid export protein YjeH
NAC [extracellular] <=> NAC [cytosol] (rxn05623; gapfilling)
H+ [extracellular] + Nitrite [cytosol] <=> H+ [cytosol] + Nitrite [extracellular] (rxn05626; gapfilling)
Ornithine [extracellular] + H+ [extracellular] <=> Ornithine [cytosol] + H+ [cytosol] (rxn05628; gapfilling)
H+ [extracellular] + Palatinose [extracellular] <=> H+ [cytosol] + Palatinose [cytosol] (rxn05629; gapfilling)
Phosphoenolpyruvate [extracellular] + H+ [extracellular] <=> Phosphoenolpyruvate [cytosol] + H+ [cytosol] (rxn05630; gapfilling)
H+ [extracellular] + Propionate [extracellular] <=> H+ [cytosol] + Propionate [cytosol] (rxn05634; gapfilling)
H+ [extracellular] + Urate [extracellular] <=> H+ [cytosol] + Urate [cytosol] (rxn05636; gapfilling)
  requires: Uric acid:proton symporter UacT
H2O [cytosol] + ATP [cytosol] + Octodecanoyl-ACP [extracellular] => ADP [cytosol] + Phosphate [cytosol] + H+ [cytosol] + Octodecanoyl-ACP [cytosol] (rxn05637; gapfilling)
H+ [extracellular] + D-O-Phosphoserine [extracellular] <=> H+ [cytosol] + D-O-Phosphoserine [cytosol] (rxn05639; gapfilling)
H+ [extracellular] + phosphoserine [extracellular] <=> H+ [cytosol] + phosphoserine [cytosol] (rxn05640; gapfilling)
H2O [cytosol] + ATP [cytosol] + Puromycin [cytosol] => ADP [cytosol] + Phosphate [cytosol] + H+ [cytosol] + Puromycin [extracellular] (rxn05641; gapfilling)
H+ [extracellular] + Melitose [extracellular] <=> H+ [cytosol] + Melitose [cytosol] (rxn05643; gapfilling)
H+ [extracellular] + Spermidine [cytosol] => H+ [cytosol] + Spermidine [extracellular] (rxn05652; gapfilling)
  requires: Spermidine export protein mdtI OR Spermidine export protein mdtJ
L-Sorbose [extracellular] <=> L-Sorbose [cytosol] (rxn05653; gapfilling)
H2O [cytosol] + ATP [cytosol] + Thioglycolate [extracellular] => ADP [cytosol] + Phosphate [cytosol] + H+ [cytosol] + Thioglycolate [cytosol] (rxn05657; gapfilling)
H+ [extracellular] + Thymine [extracellular] <=> H+ [cytosol] + Thymine [cytosol] (rxn05659; gapfilling)
  requires: Pyrimidine permease RutG OR Pyrimidine permease
H+ [extracellular] + Trimetaphosphate [extracellular] <=> H+ [cytosol] + Trimetaphosphate [cytosol] (rxn05661; gapfilling)
H+ [extracellular] + UMP [extracellular] <=> H+ [cytosol] + UMP [cytosol] (rxn05665; gapfilling)
H+ [extracellular] + D-Glutamate [extracellular] <=> H+ [cytosol] + D-Glutamate [cytosol] (rxn05672; gapfilling)
H+ [extracellular] + Citrulline [extracellular] <=> H+ [cytosol] + Citrulline [cytosol] (rxn05674; gapfilling)
H+ [extracellular] + D-mannose-6-phosphate [extracellular] <=> H+ [cytosol] + D-mannose-6-phosphate [cytosol] (rxn05676; gapfilling)
H+ [extracellular] + Quinol [extracellular] <=> H+ [cytosol] + Quinol [cytosol] (rxn05678; gapfilling)
H+ [extracellular] + dTMP [extracellular] <=> H+ [cytosol] + dTMP [cytosol] (rxn05679; gapfilling)
H+ [extracellular] + L-Homoserine [extracellular] <=> H+ [cytosol] + L-Homoserine [cytosol] (rxn05684; gapfilling)
H+ [extracellular] + Ribitol [extracellular] <=> H+ [cytosol] + Ribitol [cytosol] (rxn05685; gapfilling)
H+ [extracellular] + Tyramine [extracellular] <=> H+ [cytosol] + Tyramine [cytosol] (rxn05686; gapfilling)
H+ [extracellular] + D-Tagatose [extracellular] <=> H+ [cytosol] + D-Tagatose [cytosol] (rxn05689; gapfilling)
H+ [extracellular] + D-Fucose [extracellular] <=> H+ [cytosol] + D-Fucose [cytosol] (rxn05690; gapfilling)
H+ [extracellular] + L-Fucose [extracellular] <=> H+ [cytosol] + L-Fucose [cytosol] (rxn05691; gapfilling)
  requires: Fucose permease
H+ [extracellular] + L-Lyxose [extracellular] <=> H+ [cytosol] + L-Lyxose [cytosol] (rxn05692; gapfilling)
H+ [extracellular] + Stachyose [extracellular] <=> H+ [cytosol] + Stachyose [cytosol] (rxn05693; gapfilling)
H+ [extracellular] + 5-Oxoproline [extracellular] <=> H+ [cytosol] + 5-Oxoproline [cytosol] (rxn05694; gapfilling)
H+ [extracellular] + Inulin [extracellular] <=> H+ [cytosol] + Inulin [cytosol] (rxn05695; gapfilling)
H+ [extracellular] + Glucosaminate [extracellular] <=> H+ [cytosol] + Glucosaminate [cytosol] (rxn05696; gapfilling)
H+ [extracellular] + D-Psicose [extracellular] <=> H+ [cytosol] + D-Psicose [cytosol] (rxn05697; gapfilling)
H+ [extracellular] + Lactulose [extracellular] <=> H+ [cytosol] + Lactulose [cytosol] (rxn05698; gapfilling)
H+ [extracellular] + Gentiobiose [extracellular] <=> H+ [cytosol] + Gentiobiose [cytosol] (rxn05699; gapfilling)
H+ [extracellular] + Amygdalin [extracellular] <=> H+ [cytosol] + Amygdalin [cytosol] (rxn05700; gapfilling)
H+ [extracellular] + Hydroxylamine [extracellular] <=> H+ [cytosol] + Hydroxylamine [cytosol] (rxn05703; gapfilling)
H+ [extracellular] + Methanamine [extracellular] <=> H+ [cytosol] + Methanamine [cytosol] (rxn05704; gapfilling)
H+ [extracellular] + Histamine [extracellular] <=> H+ [cytosol] + Histamine [cytosol] (rxn05706; gapfilling)
H+ [extracellular] + Formamide [extracellular] <=> H+ [cytosol] + Formamide [cytosol] (rxn05708; gapfilling)
H+ [extracellular] + D-Lysine [extracellular] <=> H+ [cytosol] + D-Lysine [cytosol] (rxn05709; gapfilling)
H+ [extracellular] + Ethylamine [extracellular] <=> H+ [cytosol] + Ethylamine [cytosol] (rxn05710; gapfilling)
H+ [extracellular] + D-Asparagine [extracellular] <=> H+ [cytosol] + D-Asparagine [cytosol] (rxn05711; gapfilling)
H+ [extracellular] + D-Chondrosamine [extracellular] <=> H+ [cytosol] + D-Chondrosamine [cytosol] (rxn05713; gapfilling)
H+ [extracellular] + D-Mannosamine [extracellular] <=> H+ [cytosol] + D-Mannosamine [cytosol] (rxn05714; gapfilling)
H+ [extracellular] + D-Valine [extracellular] <=> H+ [cytosol] + D-Valine [cytosol] (rxn05715; gapfilling)
H+ [extracellular] + Phosphoethanolamine [extracellular] <=> H+ [cytosol] + Phosphoethanolamine [cytosol] (rxn05716; gapfilling)
H+ [extracellular] + Triphosphate [extracellular] <=> H+ [cytosol] + Triphosphate [cytosol] (rxn05717; gapfilling)
H+ [extracellular] + Phosphocholine [extracellular] <=> H+ [cytosol] + Phosphocholine [cytosol] (rxn05718; gapfilling)
H+ [extracellular] + 3',5'-Cyclic CMP [extracellular] <=> H+ [cytosol] + 3',5'-Cyclic CMP [cytosol] (rxn05719; gapfilling)
H+ [extracellular] + cGMP [extracellular] <=> H+ [cytosol] + cGMP [cytosol] (rxn05720; gapfilling)
H+ [extracellular] + AMP 2'-phosphate [extracellular] <=> H+ [cytosol] + AMP 2'-phosphate [cytosol] (rxn05721; gapfilling)
H+ [extracellular] + Thiamine phosphate [extracellular] <=> H+ [cytosol] + Thiamine phosphate [cytosol] (rxn05722; gapfilling)
H+ [extracellular] + Phosphocreatine [extracellular] <=> H+ [cytosol] + Phosphocreatine [cytosol] (rxn05723; gapfilling)
H+ [extracellular] + 2'-Cytidylic acid [extracellular] <=> H+ [cytosol] + 2'-Cytidylic acid [cytosol] (rxn05724; gapfilling)
H+ [extracellular] + Ciliatine [extracellular] <=> H+ [cytosol] + Ciliatine [cytosol] (rxn05725; gapfilling)
H+ [extracellular] + Fosfonet [extracellular] <=> H+ [cytosol] + Fosfonet [cytosol] (rxn05726; gapfilling)
H+ [extracellular] + 2-Deoxy-D-glucose 6-phosphate [extracellular] <=> H+ [cytosol] + 2-Deoxy-D-glucose 6-phosphate [cytosol] (rxn05727; gapfilling)
H+ [extracellular] + H2S2O3 [extracellular] <=> H+ [cytosol] + H2S2O3 [cytosol] (rxn05728; gapfilling)
H+ [extracellular] + Tetrathionate [extracellular] <=> H+ [cytosol] + Tetrathionate [cytosol] (rxn05730; universal)
H+ [extracellular] + Taurocholate [extracellular] <=> H+ [cytosol] + Taurocholate [cytosol] (rxn05731; gapfilling)
2 H+ [cytosol] + Nitrate [cytosol] + mql7 [cytosol] <=> H2O [cytosol] + 2 H+ [extracellular] + Nitrite [cytosol] + Menaquinone 7 [cytosol] (rxn05748; gapfilling)
(R)-1,2-Propanediol [cytosol] <=> (R)-1,2-Propanediol [extracellular] (rxn07919; spontaneous)
Acetaldehyde [cytosol] <=> Acetaldehyde [extracellular] (rxn08032; spontaneous)
Phosphoenolpyruvate [cytosol] + N-Acetylmuramate [extracellular] + H+ [cytosol] => Pyruvate [cytosol] + MurNAc 6-phosphate [cytosol] (rxn08048; conditional)
  requires: PTS system, N-acetylmuramic acid-specific IIA component (EC 2.7.1.192) AND PTS system, N-acetylmuramic acid-specific IIC component AND PTS system, N-acetylmuramic acid-specific IIB component (EC 2.7.1.69) AND PTS system, N-acetylmuramic acid-specific IIC component (EC 2.7.1.69) AND PTS system, N-acetylmuramic acid-specific IIB component (EC 2.7.1.192)
Acetate [extracellular] + Na+ [extracellular] <=> Acetate [cytosol] + Na+ [cytosol] (rxn08062; conditional)
  requires: Acetate permease ActP (cation/acetate symporter)
H2O [cytosol] + ATP [cytosol] + Calomide [extracellular] => ADP [cytosol] + Phosphate [cytosol] + H+ [cytosol] + Calomide [cytosol] (rxn08070; conditional)
  requires: Vitamin B12 ABC transporter, permease component BtuC AND Vitamin B12 ABC transporter, ATPase component BtuD AND Vitamin B12 ABC transporter, B12-binding component BtuF AND Vitamin B12 ABC transporter, ATP-binding protein BtuD AND Vitamin B12 ABC transporter, permease protein BtuC AND Vitamin B12 ABC transporter, substrate-binding protein BtuF
H+ [extracellular] + Ag [cytosol] <=> H+ [cytosol] + Ag [extracellular] (rxn08091; gapfilling)
H2O [cytosol] + ATP [cytosol] + Ala-Ala [extracellular] => ADP [cytosol] + Phosphate [cytosol] + H+ [cytosol] + Ala-Ala [cytosol] (rxn08098; conditional)
  requires: Dipeptide transport ATP-binding protein DppD (TC 3.A.1.5.2) AND Dipeptide transport system permease protein DppB (TC 3.A.1.5.2) AND Dipeptide-binding ABC transporter, periplasmic substrate-binding component DppA (TC 3.A.1.5.2) AND Dipeptide-binding ABC transporter, periplasmic substrate-binding component (TC 3.A.1.5.2) AND Dipeptide transport ATP-binding protein DppF (TC 3.A.1.5.2) AND Dipeptide ABC transporter, ATP-binding protein DppF (TC 3.A.1.5.2) AND Dipeptide ABC transporter, permease protein DppB (TC 3.A.1.5.2) AND Dipeptide transport system permease protein DppC (TC 3.A.1.5.2) AND Dipeptide ABC transporter, permease protein DppC (TC 3.A.1.5.2) AND Dipeptide ABC transporter, substrate-binding protein DppA (TC 3.A.1.5.2) AND Dipeptide ABC transporter, ATP-binding protein DppD (TC 3.A.1.5.2)
L-Arginine [extracellular] + Agmatine [cytosol] <=> L-Arginine [cytosol] + Agmatine [extracellular] (rxn08152; conditional)
  requires: Arginine/agmatine antiporter
L-Arginine [extracellular] + Ornithine [cytosol] <=> L-Arginine [cytosol] + Ornithine [extracellular] (rxn08153; conditional)
  requires: Arginine/ornithine antiporter ArcD
L-Ascorbate [extracellular] + Phosphoenolpyruvate [cytosol] <=> Pyruvate [cytosol] + L-Ascorbate 6-phosphate [cytosol] (rxn08158; conditional)
  requires: PTS system, 3-keto-L-gulonate/L-ascorbate specific IIC component (SgaT) AND PTS system, ascorbate-specific IIA component (EC 2.7.1.194) AND PTS system, 3-keto-L-gulonate/L-ascorbate specific IIB component (SgaB) AND Ascorbate-specific PTS system, EIIA component (EC 2.7.1.-) AND Ascorbate-specific PTS system, EIIC component AND PTS system, ascorbate-specific IIA component AND PTS system, ascorbate-specific IIC component AND PTS system, ascorbate-specific IIB component (EC 2.7.1.194) AND Ascorbate-specific PTS system, EIIB component (EC 2.7.1.69) AND PTS system, 3-keto-L-gulonate/L-ascorbate specific IIA component (PtxA)
H2O [cytosol] + ATP [cytosol] + L-Asparagine [extracellular] => ADP [cytosol] + Phosphate [cytosol] + H+ [cytosol] + L-Asparagine [cytosol] (rxn08160; conditional)
  requires: Glutamate/glutamine/aspartate/asparagine ABC transporter, permease protein 1 BztB AND Glutamate/glutamine/aspartate/asparagine ABC transporter, permease protein 2 BztC AND Glutamate/glutamine/aspartate/asparagine ABC transporter, ATP-binding protein AND Glutamate/glutamine/aspartate/asparagine ABC transporter, ATP-binding protein BztD AND Glutamate/glutamine/aspartate/asparagine ABC transporter, periplasmic substrate-binding protein AND Glutamate/glutamine/aspartate/asparagine ABC transporter, substrate-binding protein BztA
L-Aspartate [extracellular] + 2 H+ [extracellular] <=> L-Aspartate [cytosol] + 2 H+ [cytosol] (rxn08169; conditional)
  requires: Aerobic C4-dicarboxylate transporter for fumarate, L-malate, D-malate, succunate, aspartate
L-Lysine [extracellular] + H+ [extracellular] + Cadaverine [cytosol] <=> L-Lysine [cytosol] + H+ [cytosol] + Cadaverine [extracellular] (rxn08187; conditional)
  requires: Lysine/cadaverine antiporter membrane protein CadB
H2O [cytosol] + ATP [cytosol] + Cbl [extracellular] => ADP [cytosol] + Phosphate [cytosol] + H+ [cytosol] + Cbl [cytosol] (rxn08192; conditional)
  requires: Vitamin B12 ABC transporter, ATP-binding protein BtuD AND Vitamin B12 ABC transporter, permease component BtuC AND Outer membrane vitamin B12 receptor BtuB AND Vitamin B12 ABC transporter, B12-binding component BtuF AND Vitamin B12 ABC transporter, permease protein BtuC AND Vitamin B12 ABC transporter, substrate-binding protein BtuF AND Vitamin B12 ABC transporter, ATPase component BtuD
H+ [extracellular] + Choline [extracellular] <=> H+ [cytosol] + Choline [cytosol] (rxn08213; conditional)
  requires: High-affinity choline uptake protein BetT OR Betaine/carnitine/choline transporter (BCCT) family
Succinate [cytosol] + Citrate [extracellular] <=> Succinate [extracellular] + Citrate [cytosol] (rxn08216; conditional)
  requires: Citrate Succinate antiporter (TC 2.A.47.3.2)
H+ [cytosol] + 2 Cl- [extracellular] <=> H+ [extracellular] + 2 Cl- [cytosol] (rxn08233; conditional)
  requires: Voltage-gated H(+)/2Cl(-) exchange transporter ClcA
Cl- [extracellular] <=> Cl- [cytosol] (rxn08234; conditional)
  requires: Chloride channel protein
Co2+ [cytosol] <=> Co2+ [extracellular] (rxn08241; conditional)
  requires: Magnesium and cobalt transport protein CorA
H+ [extracellular] + Carnitine [extracellular] <=> H+ [cytosol] + Carnitine [cytosol] (rxn08262; conditional)
  requires: Betaine/carnitine/choline transporter (BCCT) family
Carnitine [extracellular] + gamma-butyrobetaine [cytosol] <=> Carnitine [cytosol] + gamma-butyrobetaine [extracellular] (rxn08263; conditional)
  requires: L-carnitine/gamma-butyrobetaine antiporter
Cu2+ [cytosol] + H+ [extracellular] => Cu2+ [extracellular] + H+ [cytosol] (rxn08275; conditional)
  requires: Copper/silver efflux RND transporter, transmembrane protein CusA AND Copper/silver efflux RND transporter, outer membrane protein CusC AND Copper/silver efflux RND transporter, periplasmic protein CusF AND Copper/silver efflux RND transporter, membrane fusion protein CusB
H+ [extracellular] + Cyanate [extracellular] <=> H+ [cytosol] + Cyanate [cytosol] (rxn08278; conditional)
  requires: Cyanate transport protein CynX
H+ [extracellular] + Deoxyguanosine [extracellular] <=> H+ [cytosol] + Deoxyguanosine [cytosol] (rxn08323; conditional)
  requires: Nucleoside permease NupC OR Nucleoside permease nupG
H+ [extracellular] + Deoxyinosine [extracellular] <=> H+ [cytosol] + Deoxyinosine [cytosol] (rxn08343; conditional)
  requires: Nucleoside permease NupC OR Nucleoside permease nupG
H+ [extracellular] + D-Lactate [extracellular] <=> H+ [cytosol] + D-Lactate [cytosol] (rxn08350; universal)
DMSO [extracellular] + Menaquinol 8 [cytosol] => H2O [extracellular] + Methyl sulfide [extracellular] + Menaquinone 8 [cytosol] (rxn08355; conditional)
  requires: Anaerobic dimethyl sulfoxide reductase chain A (EC 1.8.5.3) AND Anaerobic dimethyl sulfoxide reductase chain B (EC 1.8.5.3), iron-sulfur binding subunit AND Anaerobic dimethyl sulfoxide reductase chain B (EC 1.8.5.3) AND Anaerobic dimethyl sulfoxide reductase chain C (EC 1.8.5.3) AND Anaerobic dimethyl sulfoxide reductase chain A (EC 1.8.5.3), molybdopterin-binding domain AND Anaerobic dimethyl sulfoxide reductase chain C (EC 1.8.5.3), anchor subunit